D-glycero-D-manno-heptose 7-phosphate biosynthesis in Pasteurella multocida (strain Pm70)

Class: Carbohydrate biosynthesis

Sub-pathway: D-glycero-alpha-D-manno-heptose 7-phosphate and D-glycero-beta-D-manno-heptose 7-phosphate from sedoheptulose 7-phosphate
Step 1 of 1: Phosphoheptose isomerase, gene gmhA (PM0122), UniProt P57814, EC 5.3.1.28
  2 D-sedoheptulose 7-phosphate = D-glycero-alpha-D-manno-heptose 7-phosphate + D-glycero-beta-D-manno-heptose 7-phosphate [RHEA:27489]
  Cofactors: Zn(2+)
  Location: Cytoplasm
  Function: Catalyzes the isomerization of sedoheptulose 7-phosphate in D-glycero-D-manno-heptose 7-phosphate.
  Evidence for the pathway: by sequence model
